# transforming growth factor beta-1
KEGG ortholog K13375
Symbol: TGFB1

## Pathways
MAPK signaling pathway (map04010)
Cytokine-cytokine receptor interaction (map04060)
FoxO signaling pathway (map04068)
Cell cycle (map04110)
Efferocytosis (map04148)
Cellular senescence (map04218)
TGF-beta signaling pathway (map04350)
Osteoclast differentiation (map04380)
Hippo signaling pathway (map04390)
Integrin signaling (map04518)
Th17 cell differentiation (map04659)
Intestinal immune network for IgA production (map04672)
Relaxin signaling pathway (map04926)
Non-alcoholic fatty liver disease (map04932)
AGE-RAGE signaling pathway in diabetic complications (map04933)
Leishmaniasis (map05140)
Chagas disease (map05142)
Malaria (map05144)
Toxoplasmosis (map05145)
Amoebiasis (map05146)
Tuberculosis (map05152)
Hepatitis B (map05161)
Human T-cell leukemia virus 1 infection (map05166)
Pathways in cancer (map05200)
Proteoglycans in cancer (map05205)
Colorectal cancer (map05210)
Renal cell carcinoma (map05211)
Pancreatic cancer (map05212)
Chronic myeloid leukemia (map05220)
Hepatocellular carcinoma (map05225)
Gastric cancer (map05226)
Inflammatory bowel disease (map05321)
Rheumatoid arthritis (map05323)
Hypertrophic cardiomyopathy (map05410)
Dilated cardiomyopathy (map05414)
Diabetic cardiomyopathy (map05415)

## Diseases
Allograft rejection (H00083)
Graft-versus-host disease (H00084)
Cystic fibrosis (H00218)
Camurati-Engelmann disease (H00434)
Inflammatory bowel disease, immunodeficiency, and encephalopathy (H02669)

## Functional classification
KEGG Orthology (KO) > Brite Hierarchies > Protein families: genetic information processing > Chaperones and folding catalysts
KEGG Orthology (KO) > Brite Hierarchies > Protein families: signaling and cellular processes > Cytokines and neuropeptides
KEGG Orthology (KO) > Brite Hierarchies > Protein families: signaling and cellular processes > Glycosaminoglycan binding proteins
Chaperones and folding catalysts > Intramolecular chaperones > Others
Cytokines and neuropeptides > Cytokines > Transforming growth factors (RSTK binding)
Glycosaminoglycan binding proteins > Heparan sulfate / Heparin > Growth factors/receptors

## Genes in model organisms
Homo sapiens (human): TGFB1
Mus musculus (house mouse): Tgfb1
Rattus norvegicus (rat): Tgfb1
Danio rerio (zebrafish): tgfb1a, tgfb1b

## References
Derynck R et al. Intron-exon structure of the human transforming growth factor-beta precursor gene. Nucleic Acids Res 15:3188-9 (1987) PMID:3470709
